EC 3.1.1.5: lysophospholipase (BRENDA) (part 6 of 6)

Names used (continued):
- phospholipase B; Cryptococcus neoformans, Moraxella bovis, Homo sapiens, Bacillus subtilis, Paracoccidioides brasiliensis [Chen 2000, Farn 2001, Ganendren 2006, Xu 2009, Masayama 2010, Soares 2010]
- phospholipase B (enzymes harbors three distinct activities: a sn-1 and sn-2 fatty acid ester hydrolase, a lysophospholipase and a transacylase activity); Saccharomyces cerevisiae, Candida albicans, Cryptococcus neoformans, Cryptococcus gattii VGIII [Koehler 2006]
- phospholipase B precursor; Homo sapiens [Xu 2009]
- phospholipase B/lipase; Rattus norvegicus [Tojo 1998]
- phospholipase B1; Cryptococcus neoformans [Jones 2007]
- Pla; Legionella pneumophila [Banerji 2008]
- plaA; Legionella pneumophila [Flieger 2002]
- PLB; Kluyveromyces lactis, Moraxella bovis, Homo sapiens, Paracoccidioides brasiliensis [Oishi 1999, Farn 2001, Xu 2009, Soares 2010]
- PLB/LIP; Rattus norvegicus [Tojo 1998]
- PLB1; Cryptococcus neoformans [Jones 2007, Ng 2006, Ganendren 2006]
- PLB1 enzyme; Cryptococcus gattii VGIII [Wright 2004]
- TAP (multifunctional enzyme with thioesterase, esterase, arylesterase, protease and lysophosphilipase activities); Escherichia coli [Lee 2007]
- TAP (multifunctional lysophospholipasethioesterase I/protease I/lysophospholipase L1); Escherichia coli [Lo 2005]
- TesA; Pseudomonas aeruginosa [Kovacic 2013]
- thioesterase I/protease I/lysophospholipase L1 (multifunctional enzyme with thioesterase, esterase, arylesterase, protease and lysophosphilipase activities); Escherichia coli [Lee 2007]
- thioesterase I/protease I/lysophospholipase L1 (multifunctional lysophospholipase); Escherichia coli [Lo 2005]
- VolA; Vibrio cholerae serotype O1 [Pride 2014]

References:
[Oishi 1999] Oishi, H.; Morimoto, T.; Watanabe, Y.; Tamai, Y. Purification and characterization of phospholipase B from Kluyveromyces lactis, and cloning of phospholipase B gene (1999), Biosci. Biotechnol. Biochem., 63, 83-90.
[Tojo 1998] Tojo, H.; Ichida, T.; Okamoto, M. Purification and characterization of a catalytic domain of rat intestinal phospholipase B/lipase associated with brush border membranes (1998), J. Biol. Chem., 273, 2214-2221.
[Chen 2000] Chen, S.C.; Wright, L.C.; Golding, J.C.; Sorrell, T.C. Purification and characterization of secretory phospholipase B, lysophospholipase and lysophospholipase/transacylase from a virulent strain of the pathogenic fungus Cryptococcus neoformans (2000), Biochem. J., 347, 431-439.
[Flieger 2002] Flieger, A.; Neumeister, B.; Cianciotto, N.P. Characterization of the gene encoding the major secreted lysophospholipase A of Legionella pneumophila and its role in detoxification of lysophosphatidylcholine (2002), Infect. Immun., 70, 6094-6106.
[Farn 2001] Farn, J.L.; Strugnell, R.A.; Hoyne, P.A.; Michalski, W.P.; Tennent, J.M. Molecular characterization of a secreted enzyme with phospholipase B activity from Moraxella bovis (2001), J. Bacteriol., 183, 6717-6720.
[Wright 2004] Wright, L.C.; Payne, J.; Santangelo, R.T.; Simpanya, M.F.; Chen, S.C.; Widmer, F.; Sorrell, T.C. Cryptococcal phospholipases: a novel lysophospholipase discovered in the pathogenic fungus Cryptococcus gattii (2004), Biochem. J., 384, 377-384.
[Lo 2005] Lo, Y.C.; Lin, S.C.; Shaw, J.F.; Liaw, Y.C. Substrate specificities of Escherichia coli thioesterase I/protease I/lysophospholipase L1 are governed by its switch loop movement (2005), Biochemistry, 44, 1971-1979.
[Jones 2007] Jones, P.M.; Turner, K.M.; Djordjevic, J.T.; Sorrell, T.C.; Wright, L.C.; George, A.M. Role of conserved active site residues in catalysis by phospholipase B1 from Cryptococcus neoformans (2007), Biochemistry, 46, 10024-10032.
[Koehler 2006] Koehler, G.A.; Brenot, A.; Haas-Stapleton, E.; Agabian, N.; Deva, R.; Nigam, S. Phospholipase A2 and phospholipase B activities in fungi (2006), Biochim. Biophys. Acta, 1761, 1391-1399.
[Lee 2007] Lee, L.; Liaw, Y.; Lee, Y.; Shaw, J. Enhanced preference for pi-bond containing substrates is correlated to Pro110 in the substrate-binding tunnel of Escherichia coli thioesterase I/protease I/lysophospholipase L1 (2007), Biochim. Biophys. Acta, 1774, 959-967.
[Ng 2006] Ng, C.K.; Obando, D.; Widmer, F.; Wright, L.C.; Sorrell, T.C.; Jolliffe, K.A. Correlation of antifungal activity with fungal phospholipase inhibition using a series of bisquaternary ammonium salts (2006), J. Med. Chem., 49, 811-816.
[Ganendren 2006] Ganendren, R.; Carter, E.; Sorrell, T.; Widmer, F.; Wright, L. Phospholipase B activity enhances adhesion of Cryptococcus neoformans to a human lung epithelial cell line (2006), Microbes Infect., 8, 1006-1015.
[Xu 2009] Xu, S.; Zhao, L.; Larsson, A.; Venge, P. The identification of a phospholipase B precursor in human neutrophils (2009), FEBS J., 276, 175-186.
[Banerji 2008] Banerji, S.; Aurass, P.; Flieger, A. The manifold phospholipases A of Legionella pneumophila - identification, export, regulation, and their link to bacterial virulence (2008), Int. J. Med. Microbiol., 298, 169-181.
[Masayama 2010] Masayama, A.; Kato, S.; Terashima, T.; M?lgaard, A.; Hemmi, H.; Yoshimura, T.; Moriyama, R. Bacillus subtilis spore coat protein LipC is a phospholipase B (2010), Biosci. Biotechnol. Biochem., 74, 24-30.
[Soares 2010] Soares, D.A.; de Andrade, R.V.; Silva, S.S.; Bocca, A.L.; Soares Felipe, S.M.; Petrofeza, S. Extracellular Paracoccidioides brasiliensis phospholipase B involvement in alveolar macrophage interaction (2010), BMC Microbiol., 10, 241.
[Pride 2014] Pride, A.C.; Guan, Z.; Trent, M.S. Characterization of the Vibrio cholerae VolA surface-exposed lipoprotein lysophospholipase (2014), J. Bacteriol., 196, 1619-1626.
[Kovacic 2013] Kovacic, F.; Granzin, J.; Wilhelm, S.; Kojic-Prodic, B.; Batra-Safferling, R.; Jaeger, K.E. Structural and functional characterisation of TesA - a novel lysophospholipase A from Pseudomonas aeruginosa (2013), PLoS ONE, 8, e69125.